Reaction: beta-D-xylose (MNXM5071) = 1,4-beta-D-Xylan (MNXM741418) + H2O (WATER)
Not balanced or not checked.

The same reaction in each source database:
- ModelSEED: beta-D-Xylose = H2O + 1,4-beta-D-Xylan

Names: R06203; xylan 1,4-beta-xylosidase
EC numbers: 3.2.1.37 (xylan 1,4-beta-xylosidase)
Source identifiers: ModelSEED rxn15601
MetaNetX MNXR173484
